Relations of Homo sapiens TADA3 in Comparative Toxicogenomics Database, through Pathway Commons

TADA3 is affected by (S)-naringenin [PMID 36235125]; 14-Deoxy-11,12-didehydroandrographolide [PMID 22101062]; 4-hydroxynon-2-enal [PMID 12419474]; FR900359 [PMID 37730182]; Resveratrol [PMID 23557933]; Selenium [PMID 19244175]; Vitamin E [PMID 19244175]; acrolein [PMID 32699268]; aflatoxin B1 [PMID 28458013]; all-trans-retinoic acid [PMID 33167477]; alpha-pinene [PMID 32699268]; aristolochic acid A [PMID 33212167]; benzo[a]pyrene [PMID 27901495]; bisphenol A [PMID 36235125]; cobalt dichloride [PMID 19320972, 19376846]; doxorubicin [PMID 29803840]; ozone [PMID 32699268]; quercetin [PMID 36982678]; sodium arsenite [PMID 25879800]; temozolomide [PMID 31758290]; tert-butyl hydroperoxide [PMID 12419474]; volatile organic compound [PMID 32699268].